CPD-17486 (cpd36384) in ModelSEED biochemistry

formula C30H54O8PR2, charge -1; SMILES *OP(=O)([O-])OC[C@@H](COC(=O)CCCCCCCCCCCCCCC/C=C\CCCCCCCC)OC(*)=O

Synonyms: 1-26:1-2-acyl-[phosphoglycerolipid]; 1-[(17Z)-hexacos-17-enoyl]-2-acyl-[phosphoglyceride]; a 1-[(17Z)-hexacos-17-enoyl]-2-acyl-phosphoglycerolipid

MetaCyc CPD-17486; ChEBI 142020

Formed in:
- O2 + 2 H+ + 2 FERROCYTOCHROME-B5 + CPD-17485 <=> 2 H2O + 2 FERRICYTOCHROME-B5 + CPD-17486 (rxn48173)
- O2 + 2 H+ + CPD-17485 + 2 Fe(II)-[cytochrome b5] <=> 2 H2O + CPD-17486 + 2 Fe(III)-[cytochrome b5] (rxn54322)